# glucan 1,4-alpha-maltotriohydrolase
EC 3.2.1.116
Class: Hydrolases > Glycosylases > Glycosidases, i.e. enzymes that hydrolyse O- and S-glycosyl compounds
Systematic name: 4-alpha-D-glucan maltotriohydrolase
Also called: exo-maltotriohydrolase; maltotriohydrolase; 1,4-alpha-D-glucan maltotriohydrolase

Reaction
Hydrolysis of (1->4)-alpha-D-glucosidic linkages in amylaceous polysaccharides, to remove successive maltotriose residues from the non-reducing chain ends

Comment
cf. EC 3.2.1.2 (beta-amylase), EC 3.2.1.60 (glucan 1,4-alpha-maltotetraohydrolase) and EC 3.2.1.98 (glucan 1,4-alpha-maltohexaosidase). The products have the alpha-configuration.

History
EC 3.2.1.116 created 1989

References
Nakakuki T et al. Action patterns of various exo-amylases and the anomeric configurations of their products. Carbohydr Res 128:297-310 (1984)
